Kinetic measurements of one enzymatic reaction
Mus musculus: enzyme, Slc22a8 (O88909). Source: Mouse organic anion transporter 2 and 3 (mOAT2/3[Slc22a7/8]) mediates the renal transport of bumetanide (PMID 16256982).
  forward direction; tissue proximal tubule; rate law Michaelis-Menten; recombinant; 22 °C; Km(Bumetanide) 1.01e-06 ± 2.7e-07 M, concentration(Bumetanide) 1e-07 to 1e-05 M
Mus musculus: enzyme, Slc22a7 (Q91WU2). Source: Mouse organic anion transporter 2 and 3 (mOAT2/3[Slc22a7/8]) mediates the renal transport of bumetanide (PMID 16256982).
  forward direction; tissue proximal tubule; rate law Michaelis-Menten; recombinant; 22 °C; concentration(Bumetanide) 1e-06 to 3e-05 M, Km(Bumetanide) 9.12e-06 ± 2.42e-06 M
Rattus norvegicus: enzyme. Source: Alterations of bile acid and bumetanide uptake during culturing of rat hepatocytes (PMID 1692184).
  forward direction; tissue hepatocyte; rate law Michaelis-Menten; pH 7.4, 37 °C; Km(Bumetanide) 0.000138 M, Vmax 7.5e-09 mol s^-1 g^-1, concentration(Bumetanide) 6.8e-06 M

Reaction: Bumetanide <-> Bumetanide (SABIO-RK)